Caption: Schematic overview of the effect of iron depletion on the AMPK-dependent energy homeostasis pathway. The chelator, desferrioxamine (DFO), binds iron, which results in the inhibition of cellular energy generation due to the requirement for this metal for key enzymes required for electron transport (e.g., cytochromes and iron-sulfur proteins) and the activation of AMPK via LKB1. Activated AMPK leads to inhibition of raptor and acetyl CoA carboxylase 1 (ACC1) by their phosphorylation, which results in suppression of protein and fatty acid synthesis, respectively. The inhibition of these anabolic processes is important in the face of the cytotoxic insult that activates catabolism (e.g., via autophagy) to mobilize essential nutrients (such as iron) that are crucial for metabolic repair and function. As an integral part of this response, iron depletion also results in activation of ULK1 which leads to the activation of autophagy, which aims to recycle nutrients via catabolism of proteins such as the iron storage protein, ferritin []. This initial metabolic response of the cancer cell attempts to rescue the loss of metal ions and the repair of cytotoxic damage mediated through cellular metal ion chelation and the subsequent redox cycling of Dp44mT-metal ion complexes, respectively.
Paper: Parkinson's disease: Alterations in iron and redox biology as a key to unlock therapeutic strategies. L. Ma, et al. Redox Biol. 2021 May;41:101896. PMC8044696, F3
Pathway figure: The effect of iron depletion on the AMPK-dependent energy homeostasis pathway
